Subunit: KHK
Organism: Homo sapiens

Complexes listed under this subunit:
KHK x4 [PDB; PDB:3nbw, PDB:5wbm, PDB:8omk, PDB:5wbp, PDB:8ug1, PDB:3qa2, PDB:8omf, PDB:5wbo]